Reaction catalysed:
- isochorismate = salicylate + pyruvate
Rhea reactions: isochorismate = salicylate + pyruvate (RHEA:27874)
Cofactors recorded on its proteins: Mg(2+) (4)
Pathways recorded on its proteins:
- Siderophore biosynthesis; mycobactin biosynthesis (4)
- Siderophore biosynthesis; salicylate biosynthesis (1)

Swiss-Prot proteins (5 in 5 organisms):
- Mycobacterium bovis (strain ATCC BAA-935 / AF2122/97): mbtI (Q7TYQ1)
- Mycobacterium tuberculosis (strain ATCC 25618 / H37Rv): mbtI (P9WFX1)
- Mycobacterium tuberculosis (strain CDC 1551 / Oshkosh): mbtI (P9WFX0)
- Mycolicibacterium paratuberculosis (strain ATCC BAA-968 / K-10) (Mycobacterium paratuberculosis): mbtI (Q73XV3)
- Pseudomonas aeruginosa (strain ATCC 15692 / DSM 22644 / CIP 104116 / JCM 14847 / LMG 12228 / 1C / PRS 101 / PAO1): pchB (Q51507)

This is EC 4.2.99.21, isochorismate lyase.
Other names: isochorismate pyruvate lyase
Class: Lyases (EC 4.-.-.-) > Carbon-oxygen lyases (EC 4.2.-.-) > Other carbon-oxygen lyases (EC 4.2.99.-)
Comments:
- This enzyme is part of the pathway of salicylate formation from chorismate, and forms an integral part of pathways that produce salicylate-derived siderophores, such as pyochelin and yersiniabactin.
